CDKL-1 - C. elegans non-motile cilium assembly
GO-CAM causal activity model. Organism: Caenorhabditis elegans.

Activities:
1. protein serine/threonine kinase activity, enabled by cdkl-1 [PMID 29420175]
   occurs in: ciliary transition zone [PMID 29420175]
   part of: non-motile cilium assembly [PMID 29420175]

Gene products: cdkl-1